MNXR134047: carboxylesterase

Reaction: alpha-Cyano-(6-methoxy-2-naphthyl)-methanol + 3-(2,2-Dimethylvinyl)-2,2-dimethylcyclopropane carboxylate = alpha-Cyano-(6-methoxy-2-naphthyl)-methyl-3-(2,2-dimethylvinyl)-2,2-dimethylcyclopropane carboxylate + H2O
Not balanced or not checked.
EC numbers: 3.1.1.1 (carboxylesterase)

The same reaction in each source database:
- SABIO-RK 9841: H2O + alpha-Cyano-(6-methoxy-2-naphthyl)-methyl-3-(2,2-dimethylvinyl)-2,2-dimethylcyclopropane carboxylate = alpha-Cyano-(6-methoxy-2-naphthyl)-methanol + 3-(2,2-Dimethylvinyl)-2,2-dimethylcyclopropane carboxylate
